Agpat9 (Glycerol-3-phosphate acyltransferase 3, Q8C0N2), Mus musculus
============================================================

Lipid metabolism enzyme curated in SwissLipids (SLP:000000103). Curated reactions: 1.

- dodecanoyl-CoA + sn-glycerol 3-phosphate => CoA + 1-dodecanoyl-sn-glycero-3-phosphate [RHEA:35728]